AADAC (Homo sapiens): relations recorded in Recon X
These relations were computed from reaction records, so a cited paper may support only one of the underlying steps.

AADAC catalyses a step that follows the step catalysed by CES2 [PMID 8063807, 9169443].
AADAC controls consumption of ecgoninium methyl ester(1+) [PMID 8063807].
AADAC controls production of ecgonine [PMID 8063807]; methanol [PMID 8063807].